Synthesis Pathway for H2O2-Responsive Mesoporous Silica Nanoparticles (DOX@MSNP-BA-Tf)
H2O2‑Responsive Boronic
Ester-Modified Mesoporous Silica Nanocarrier for TfR Mediated Tumor-Specific
Drug Delivery Applications. Hsiao-Yen Lee, et al. ACS Appl Bio Mater. 2025 Jun 23;8(7). PMC12284862, F1
